MNXR113025: (2Z,6E)-farnesyl-diphosphate diphosphate-lyase [(-)-gamma-cadinene-forming]

Reaction: diphosphate + (-)-gamma-cadinene = (2Z,6E)-farnesyl diphosphate
Mass and charge balanced.
Compounds:
- diphosphate (MNXM11; chebi:33019), HO7P2, charge -3, SMILES [H]OP(=O)([O-])OP(=O)([O-])[O-]
- (-)-gamma-cadinene (MNXM1369756; chebi:63203), C15H24, charge 0, SMILES C=C1CC[C@H](C(C)C)[C@H]2C=C(C)CC[C@H]12
- (2Z,6E)-farnesyl diphosphate (MNXM868; chebi:162247), C15H25O7P2, charge -3, SMILES CC(C)=CCC/C(C)=C/CC/C(C)=C\COP(=O)([O-])OP(=O)([O-])[O-]
EC numbers: 4.2.3.62 ((-)-gamma-cadinene synthase [(2Z,6E)-farnesyl diphosphate cyclizing])

The same reaction in each source database:
- KEGG R09610 ((2Z,6E)-farnesyl-diphosphate diphosphate-lyase [(-)-gamma-cadinene-forming]): 2-cis,6-trans-Farnesyl diphosphate <=> (-)-gamma-Cadinene + Diphosphate
- MetaCyc RXN-11906: (2Z,6E)-farnesyl diphosphate => (-)-gamma-cadinene + diphosphate
- Rhea 28639: (2Z,6E)-farnesyl diphosphate = (-)-gamma-cadinene + diphosphate
- Rhea 68848: (2Z,6E)-farnesyl diphosphate = gamma-cadinene + diphosphate
- ModelSEED rxn16452 ((2Z,6E)-farnesyl-diphosphate diphosphate-lyase [(-)-gamma-cadinene-forming]; R09610): (2Z,6E)-Farnesyl diphosphate = PPi + H+ + (-)-gamma-Cadinene
- ModelSEED rxn22223 ((-)-gamma-cadinene cyclase; (-)-gamma-cadinene synthase [(2Z,6E)-farnesyl diphosphate cyclizing]; (2Z,6E)-farnesyl-diphosphate diphosphate-lyase [(-)-gamma-cadinene-forming]; RXN-11906.c): (2Z,6E)-Farnesyl diphosphate = PPi + H+ + (-)-gamma-cadinene
